Automatic matches of the figure's words to Homo sapiens gene names (unchecked): CD14, TLR2, TLR4, LRP6, LRP5, TIRAP, MYD88, CTNNB1, TRAF6

Caption: Model for the regulation of TLR signaling by Lgr4. Model of Lgr4-mediated signaling cascades in TLR2/4-mediated immune response. Lgr4 can activate the cAMP-PKA-CREB pathway to negatively regulate CD14 expression through CREB binding to the CD14 promoter. Down-regulation of CD14 reduced the production of inflammatory cytokines in TLR2/4-mediated innate immune response.
Paper: Lgr4/Gpr48 Negatively Regulates TLR2/4-associated Pattern Recognition and Innate Immunity by Targeting CD14 Expression. Bing Du, et al. J Biol Chem. 2013 May 24;288(21):15131-15141. PMC3663533, FIGURE 8
Pathway figure: The regulation of TLR signaling by Lgr4
